Compound: Plakinamine A
KEGG compound C16894

[Properties]
Formula: C29H46N2
Exact mass: 422.3661
Mol weight: 422.69

[Cross-references]
CAS: 93474-13-6
PubChem: 96023396
ChEBI: 80784
KNApSAcK: C00040037
NIKKAJI: J2.805.606K
